Curated chemical-gene interactions, Comparative Toxicogenomics Database
Organism: Felis catus

Interactions in context:
- the compound inhibits the reaction [Hydrogen Peroxide results in increased activity of MAPK1 protein] (PMID 15328380)
- the compound inhibits the reaction [Hydrogen Peroxide results in increased activity of MAPK3 protein] (PMID 15328380)

Compound: tyrphostin 51 (MeSH C118515)
